S-Inosyl-L-homocysteine (cpd02171) in ModelSEED biochemistry

formula C14H19N5O6S, charge 0, mass 385.0; SMILES [NH3+][C@@H](CCSC[C@H]1O[C@@H](n2cnc3c(=O)[nH]cnc32)[C@H](O)[C@@H]1O)C(=O)[O-]; InChIKey VNPWVMVYUSNFAW-WFMPWKQPSA-N

Synonyms: 9-{5-S-[(3S)-3-azaniumyl-3-carboxylatopropyl]-5-thio-beta-D-ribofuranosyl}-9H-purin-6-ol

KEGG C03431; MetaCyc CPD-601; ChEBI 57985

Formed in:
- H2O + S-Adenosyl-homocysteine + H+ => NH3 + S-Inosyl-L-homocysteine (rxn00142, EC 3.5.4.28)
Consumed in:
- H2O + S-Inosyl-L-homocysteine <=> Homocysteine + Inosine (rxn54739)